Reaction: taurolithocholate (MNXM731413) [side 1] = taurolithocholate (MNXM731413) [side 2]
Mass and charge balanced. Transport between compartments.
Compounds:
- taurolithocholate (MNXM731413; chebi:17179), C26H44NO5S, charge -1, SMILES C[C@H](CCC(=O)NCCS(=O)(=O)[O-])[C@H]1CC[C@H]2[C@@H]3CC[C@@H]4C[C@H](O)CC[C@]4(C)[C@H]3CC[C@]12C

The same reaction in each source database:
- BiGG: Taurolithocholate [peroxisome] = Taurolithocholate [cytosol]
- BiGG: Taurolithocholate [model boundary] = Taurolithocholate [extracellular]
- BiGG: Taurolithocholate [model boundary] = Taurolithocholate [cytosol]
- VMH: taurolithocholate [cytosol] => taurolithocholate [peroxisome]
- VMH: taurolithocholate [extracellular] => taurolithocholate [periplasm]

Names: Transprot of Taurolithocholate, Peroxisomal; Taurolithocholate exchange; Sink for Taurolithocholate

Source identifiers: BiGG C02592tx, BiGG EX_HC02192_e, BiGG SK_HC02192_c, VMH C02592tx, VMH HC02192tex
MetaNetX MNXR142899
